SOX17: pathway-derived functional interactions
Reactome functional interaction network. Organism: Homo sapiens.

SOX17 is acted on by [expression control] CTBP2, EP300, TCF12.
SOX17 is functionally linked, without direction, to [same complex, shared input] CTNNB1, LEF1, PRDM1, TCF7L2, TFAP2C.
SOX17 is functionally linked, without direction, to [same reaction] BMP4, MIXL1.